MNXR198513: Very-Long-Chain (3R)-3-Hydroxyacyl Coenzyme A Dehydratase

Reaction: (2E)-octadecenoyl-CoA (MNXM1104783) + H2O (WATER) = 3-hydroxyoctadecanoyl-CoA (MNXM1363898)
Mass and charge balanced.
EC numbers: 4.2.1.-; 4.2.1.134 (very-long-chain (3R)-3-hydroxyacyl-CoA dehydratase)

The same reaction in each source database:
- BiGG HMR_2193 (Very-Long-Chain (3R)-3-Hydroxyacyl Coenzyme A Dehydratase): H2O H2O + Trans-Octadec-2-enoyl-CoA = 3-hydroxyoctadecanoyl-CoA(4-)
- BiGG HMR_3075 (Enoyl Coenzyme A Hydratase): 3-hydroxyoctadecanoyl-CoA(4-) = H2O H2O + Trans-Octadec-2-enoyl-CoA
- BiGG HMR_3116 (Enoyl Coenzyme A Hydratase): 3-hydroxyoctadecanoyl-CoA(4-) = H2O H2O + Trans-Octadec-2-enoyl-CoA
- BiGG RE0582N (RE0582): H2O H2O + Trans-Octadec-2-enoyl-CoA = 3-hydroxyoctadecanoyl-CoA(4-)
- KEGG R07760: 3-Hydroxyoctadecanoyl-CoA <=> (2E)-Octadecenoyl-CoA + H2O
- Rhea 35347: 3-hydroxyoctadecanoyl-CoA = (2E)-octadecenoyl-CoA + H2O
- ModelSEED rxn07574 (R07760; enoyl-coa hydratase (c18:0)): 3-Hydroxystearoyl-CoA = H2O + (2E)-Octadecenoyl-CoA
- VMH HMR_2193: 3-hydroxyoctadecanoyl-CoA => Water + trans-Octadec-2-enoyl-CoA
- VMH HMR_3075: Water + trans-Octadec-2-enoyl-CoA => 3-hydroxyoctadecanoyl-CoA
- VMH HMR_3116: Water + trans-Octadec-2-enoyl-CoA => 3-hydroxyoctadecanoyl-CoA
- VMH RE0582N: 3-hydroxyoctadecanoyl-CoA => Water + trans-Octadec-2-enoyl-CoA
